4-amino-5-(4-methylphenyl)-7-(tert-butyl)pyrazolo(3,4-d)pyrimidine
organism not stated, Comparative Toxicogenomics Database, MeSH C108123

4-amino-5-(4-methylphenyl)-7-(tert-butyl)pyrazolo(3,4-d)pyrimidine results in decreased activity of protein:
- RET (PMID 16940797)
- SRC (PMID 22936809)

4-amino-5-(4-methylphenyl)-7-(tert-butyl)pyrazolo(3,4-d)pyrimidine results in decreased susceptibility to protein:
- IL1B (PMID 22936809)

Interactions in context:
- 4-amino-5-(4-methylphenyl)-7-(tert-butyl)pyrazolo(3,4-d)pyrimidine inhibits the reaction [IL1B protein results in increased cleavage of CASP3 protein] (PMID 22936809)
- 4-amino-5-(4-methylphenyl)-7-(tert-butyl)pyrazolo(3,4-d)pyrimidine inhibits the reaction [IL1B protein results in decreased expression of SIRT1 protein] (PMID 22936809)
- 4-amino-5-(4-methylphenyl)-7-(tert-butyl)pyrazolo(3,4-d)pyrimidine inhibits the reaction [IL1B protein results in increased expression of MMP13 protein] (PMID 22936809)
- 4-amino-5-(4-methylphenyl)-7-(tert-butyl)pyrazolo(3,4-d)pyrimidine inhibits the reaction [IL1B protein results in increased expression of MMP1 protein] (PMID 22936809)
- 4-amino-5-(4-methylphenyl)-7-(tert-butyl)pyrazolo(3,4-d)pyrimidine inhibits the reaction [IL1B protein results in increased expression of MMP9 protein] (PMID 22936809)
- 4-amino-5-(4-methylphenyl)-7-(tert-butyl)pyrazolo(3,4-d)pyrimidine inhibits the reaction [IL1B protein results in increased expression of PTGS2 protein] (PMID 22936809)
- 4-amino-5-(4-methylphenyl)-7-(tert-butyl)pyrazolo(3,4-d)pyrimidine inhibits the reaction [IL1B protein results in increased phosphorylation of and results in increased activity of RELA protein] (PMID 22936809)
- 4-amino-5-(4-methylphenyl)-7-(tert-butyl)pyrazolo(3,4-d)pyrimidine inhibits the reaction [IL1B protein results in increased phosphorylation of SRC protein] (PMID 22936809)

Effects on cell and tissue processes:
- 4-amino-5-(4-methylphenyl)-7-(tert-butyl)pyrazolo(3,4-d)pyrimidine inhibits the reaction [IL1B protein affects positive regulation of phosphatidylinositol 3-kinase activity], in Tendons, Cells, Cultured (PMID 22936809)
